Type: protein
Organism: Homo sapiens

Curated causal relations that act on it:
1. TBX5 (T-box transcription factor TBX5) increases the expression of [this protein] by transcriptional regulation (indirect).
  Evidence (PMID 18451335; Homo sapiens): TBX5 is expressed, among others, in the embryonic heart and forelimbs.8 In the heart, it regulates transcription of downstream genes such as the atrial natriuretic factor (NPPA) and [this protein] ([this protein]) by the binding to T-box binding elements (TBEs),11 often in combination with the NKX2-5 transcription factor.

Regulated entity: FGF10
Identifier: O15520
Protein name: Fibroblast growth factor 10